Caption: Cartoon showing the effect of dysregulated non-coding RNAs (ncRNAs) (miRNAs and long (>200 nucleotides) non-coding RNAs (lncRNAs)) on multiple myeloma bone disease (MMBD). ncRNAs modulate bone remodeling both in physiologic conditions (on the left side of the red line across the bone) or in MM (on the right side of the red line across the bone). Under physiologic conditions, osteoclasts (OCs) and osteoblasts (OBs) work together to balance bone resorption and formation. Their activities are governed by specific gene programs, whose expression is regulated by ncRNAs, i.e., miRNA or lncRNAs produced by MM cells and/or other cells of the BMM, and released within extracellular vesicles (EVs). In MMBD, dysregulated ncRNAs contribute to enhance OCs activity for instance acting on RANKL/OPG pathway, while OB activity is inhibited, thus establishing an unbalanced condition that fosters the development of osteolytic lesions.
Paper: Non-Coding RNAs in Multiple Myeloma Bone Disease Pathophysiology. Lavinia Raimondi, et al. Noncoding RNA. 2020 Sep;6(3):37. PMC7549375, F2
Pathway figure: Cartoon showing the effect of dysregulated non-coding RNAs (ncRNAs) (miRNAs and long (>200 nucleotides) non-coding RNAs (lncRNAs)) on multiple myeloma bone disease (MMBD)
